# Calcrl+Ramp2
Organism: Mus musculus

Ligands in cell-cell communication lists:
1. Adm (Pro-adrenomedullin): listed by Baccin 2020; secreted ligand; curators' verdict: correct; PMID 10342881